Pathway figure: Metabolic pathways involved in organic acid production in lactic acid bacteria (LAB), highlighting the incomplete tricarboxylic acid (TCA) cycle, pentose phosphate pathway (PPP), and pentose phosphoketolase (PPK) pathway
Paper: Bioleaching for critical metal recovery from bauxite residue- unlocking waste valorization. Fernanda Soto-Montandon, et al. Front Bioeng Biotechnol. 2025 Nov 26;13(NA). PMC12689584, F7

Caption: Metabolic pathways involved in organic acid production in lactic acid bacteria (LAB), highlighting the incomplete tricarboxylic acid (TCA) cycle, pentose phosphate pathway (PPP), and pentose phosphoketolase (PPK) pathway. Orange arrows indicate enzymes commonly absent in LAB, while multiple arrows denote the involvement of multiple metabolic reactions. Adapted from (Zotta et al., 2017; Abedi et al., 2020)
